Organism: Arabidopsis thaliana
Source: AGRIS AtRegNet

Activated targets (1):
- BAN (AT1G61720), NAD(P)-binding Rossmann-fold superfamily protein: direct, Baudry et al. 2004

Regulon: TT8 regulon
Regulator gene: AT4G09820, basic helix-loop-helix (bHLH) DNA-binding superfamily protein
